Regulon: YjiR regulon
Species: Marinomonas sp. MWYL1
Database: RegPrecise 3
Biological process: Metabolite transport
Regulator family: GntR/MocR
Regulator locus tag: Mmwyl1_1450
Regulog: YjiR - Oceanospirillales/Alteromonadales
Regulator type: Transcription factor
Size: 1 genes in 1 operons
Method: comparative genomics reconstruction; positions are relative to the first gene's start codon

Regulated operons:
Operon PF01810
  Site: TACAGAT-(17)-TACAGTG-(13)-CACTGTA-(23)-ATCTGTA at -381 (score 16.1)
  PF01810 (Mmwyl1_1451): Transporter, LysE family
